KIF5C (kinesin family member 5C)
Signalling relations curated in SPIKE. Organism: Homo sapiens.

Interacts with: YWHAG (Y2H) [PMID 17145710, 17353931]; YWHAQ (Y2H) [PMID 17145710, 17353931]; CSNK2A1 (Y2H) [PMID 19011756]; SNAPIN (IP) [PMID 16169070]; RHOT1 [PMID 19135897]; CSNK2B (IP) [PMID 19011756]; CSNK2A2 (Y2H) [PMID 19011756]